Drug: Pidilizumab (USAN/INN)
KEGG drug D10390

Properties:
  Formula: C6424H9920N1704O2002S48
  Exact mass: 144503.3409
  Mol weight: 144592.93
  Type: Monoclonal antibody

Efficacy:
  Antineoplastic, Anti-PD-1 antibody

Targets:
  PDCD1 (PD1, CD279)

Pathways of the targets:
  Cell adhesion molecule (CAM) interaction (hsa04514)
  T cell receptor signaling pathway (hsa04660)
  PD-L1 expression and PD-1 checkpoint pathway in cancer (hsa05235)

Class:
  Antineoplastic
  DG02938  Immune checkpoint inhibitor

Classification:
  Drug groups > Antineoplastic > DG02938  Immune checkpoint inhibitor
  Target-based classification of drugs > Cell surface molecules and ligands > Other cell surface molecules > Immune checkpoints > PDCD1 (PD1, CD279)

Comment:
  Treatment of cancer and infectious diseases

Cross-references:
  CAS: 1036730-42-3
  PubChem: 172232483
